1-22:0-2-18:2-phosphatidylethanolamine (cpd25227) in ModelSEED biochemistry

formula C45H86NO8P, charge 0, mass 799.0; SMILES CCCCC/C=C\C/C=C\CCCCCCCC(=O)O[C@H](COC(=O)CCCCCCCCCCCCCCCCCCCCC)COP(=O)([O-])OCC[NH3+]; InChIKey UKSDTIJAYBAFLE-JGIACTMPSA-N

Synonyms: 1-docosanoyl-2-(9Z,12Z-octadecadienoyl)-sn-glycero-3-phosphoethanolamine; 22:0-18:2-PE; phosphatidylethanolamine (1-22:0-2-18:2)

MetaCyc CPD-8390

Formed in:
- H2O [inside] + ATP [inside] + 1-22:0-2-18:2-phosphatidylethanolamine [inside] => ADP [inside] + Phosphate [inside] + H+ [inside] + 1-22:0-2-18:2-phosphatidylethanolamine [outside] (rxn18318, EC 3.6.3.1)
Consumed in:
- L-Serine + 1-22:0-2-18:2-phosphatidylethanolamine <=> Aminoethanol + 1-22:0-2-18:2-phosphatidylserine (rxn37853)